Organism: Homo sapiens
Source: UniProt keyword, keyword

Members (129):
AAK1, ABL1, ANK2, ANKFY1, AP2A1, AP2A2, AP2B1, AP2M1, AP2S1, APLP1, APP, ARC, ARHGAP27, ASGR1, ASGR2, BCL2L1, BECN1, BIN1, CALY, CD209, CLEC10A, CLEC4F, CLEC4M, CLEC9A, CLINT1, CTTN, CUBN, DAB2, DBNL, DGKD, DNM1, DNM1L, DNM2, DNM3, EHBP1, EPN1, EPN2, EPS15, EPS15L1, ESYT2, FCHO1, FCHO2, FCHSD2, FKBP15, FNBP1, FNBP1L, GAPVD1, GHR, HIP1, HIP1R
ITSN1, ITSN2, LDLR, LDLRAP1, LMBR1L, LMBRD1, LRP1, LRP10, LRP12, LRP1B, LRP2, LRP3, LRP4, LRP5, LRP6, LRP8, LY75, MAGI2, MARCHF2, MARCHF3, MICALL1, MRC1, MRC2, MSR1, MTMR6, MTMR9, MYO6, NECAP1, NECAP2, NME1, NOSTRIN, OPHN1, PACSIN1, PACSIN2, PACSIN3, PICALM, PIK3C2A, PIK3CB, PIK3CG, PIP5K1C, PLA2R1, PSTPIP1, RAB22A, RAB5A, RABEP1, RABEP2, RABGAP1L, RABGEF1, RIN1, RIN2
RINL, RNASEK, RUBCN, RUFY1, SGIP1, SH3BP4, SH3GL1, SH3GL2, SH3GL3, SH3KBP1, SIGLEC1, SNX18, SNX33, SNX5, SNX9, SORL1, SORT1, STAB2, STON1, STON2, SYNJ1, SYNRG, TFRC, TNK2, TRIP10, UNC119, USP20, USP33, VLDLR

Category: Endocytosis